Reaction: 2 Ascorbate + Hydrogen peroxide <=> 2 Monodehydroascorbate + 2 H2O
KEGG reaction R09540

[Equation]
2 Ascorbate + Hydrogen peroxide <=> 2 Monodehydroascorbate + 2 H2O

[Compounds]
- H2O (C00001, H2O)
- Hydrogen peroxide (C00027, H2O2)
- Ascorbate (C00072, C6H8O6)
- Monodehydroascorbate (C01041, C6H7O6)

[Pathways]
- Ascorbate and aldarate metabolism (map00053)
- Metabolic pathways (map01100)

[Enzymes]
- L-ascorbate peroxidase (EC 1.11.1.11)

[Orthologs]
- L-ascorbate peroxidase (K00434): Arabidopsis APX1, TAPX, APX2, SAPX, APX6, APX3, APX5

[Comment]
- the first step of two-step reaction (R00644, R09540+R03186)

[Cross-references]
- RHEA: 30266
